Reaction: H2O + 5'-Methylthioinosine <-> Hypoxanthine + 5-Methylthio-D-ribose (SABIO-RK)
MetaNetX Reaction: MNXR131692

Lupinus luteus: methylthioadenosine nucleosidase (EC 3.2.2.16), MTAN (B6DX57). Source: 5'-Methylthioadenosine nucleosidase. Purification and characterization of the enzyme from Lupinus luteus seeds (PMID 6783408).
  H2O + 5'-Methylthioinosine => Hypoxanthine + 5-Methylthio-D-ribose; tissue seed; pH 8.3, 37 °C; concentration(5'-Methylthioinosine) 1.3e-05 to 0.000207 M, Km(5'-Methylthioinosine) 5.5e-05 M